Pathway figure: Flavonoid biosynthetic pathway in Artemisia annua
Paper: Transcriptional regulation of flavonoid biosynthesis in Artemisia annua by AaYABBY5. Sadaf-Ilyas Kayani, et al. Hortic Res. 2021;8:257. PMC8632904, F1

Caption: PAL1 phenylalanine ammonia lyase, C4H cinnamate 4-hydroxylase, 4CL 4-coumarate-CoA ligase, CHS chalcone synthase, CHI chalcone isomerase, F3H flavanone-3-hydroxylase, F3’H flavonoid 3’-hydroxylase, F3'5’H flavonoid 3’,5’-hydroxylase, FSII flavone synthase II, FLS flavonol synthase, DFR dihydroflavonol reductase, LDOX leucoanthocyanidin dioxygenase, UFGT UDP-glucose flavonoid 3-O-glucosyl transferase, MTs methyltransferases are key enzymes involved in the pathway
